Equation: sarcosine + 2 S-adenosyl-L-methionine = glycine betaine + 2 S-adenosyl-L-homocysteine + 2 H(+)
Left side:
- sarcosine [sarcosine zwitterion]: CHEBI:57433; formula C3H7NO2, charge 0; SMILES C[NH2+]CC(=O)[O-]
- 2 x S-adenosyl-L-methionine [S-adenosyl-L-methionine zwitterion]: CHEBI:59789; formula C15H23N6O5S, charge 1; SMILES C[S+](CC[C@H]([NH3+])C(=O)[O-])C[C@H]1O[C@@H](n2cnc3c(N)ncnc32)[C@H](O)[C@@H]1O
Right side:
- glycine betaine: CHEBI:17750; formula C5H11NO2, charge 0; SMILES C[N+](C)(C)CC(=O)[O-]
- 2 x S-adenosyl-L-homocysteine [S-adenosyl-L-homocysteine zwitterion]: CHEBI:57856; formula C14H20N6O5S, charge 0; SMILES Nc1ncnc2c1ncn2[C@@H]1O[C@H](CSCC[C@H]([NH3+])C(=O)[O-])[C@@H](O)[C@H]1O
- 2 x H(+) [hydron]: CHEBI:15378; formula H, charge 1; SMILES [H+]
Reaction SMILES (left to right): C[NH2+]CC(=O)[O-].C[S+](CC[C@H]([NH3+])C(=O)[O-])C[C@H]1O[C@@H](N2C=NC3=C2N=CN=C3N)[C@H](O)[C@@H]1O.C[S+](CC[C@H]([NH3+])C(=O)[O-])C[C@H]1O[C@@H](N2C=NC3=C2N=CN=C3N)[C@H](O)[C@@H]1O>>C[N+](C)(C)CC(=O)[O-].NC1=NC=NC2=C1N=CN2[C@@H]1O[C@H](CSCC[C@H]([NH3+])C(=O)[O-])[C@@H](O)[C@H]1O.NC1=NC=NC2=C1N=CN2[C@@H]1O[C@H](CSCC[C@H]([NH3+])C(=O)[O-])[C@@H](O)[C@H]1O.[H+].[H+]
Status: approved, chemically balanced.

Enzymes curated in Swiss-Prot (3 proteins, 3 organisms):
- Actinopolyspora halophila: (Q9KJ20; physiological direction left-to-right; experimental; PMID:10896953)
- Aphanothece halophytica: (Q83WC3; physiological direction left-to-right; experimental; PMID:12466265)
- Halorhodospira halochloris (Ectothiorhodospira halochloris): (Q9KJ21; physiological direction left-to-right; experimental; PMID:10896953, PMID:11319079)

Literature: PMID:10896953, PMID:12466265, PMID:11319079

Enzyme classification: EC 2.1.1.157, sarcosine/dimethylglycine N-methyltransferase
Cross-references: MetaCyc RXN-13405; KEGG R10061
Comment: Multi-step-reaction: RHEA:15453 + RHEA:10072
Rhea entry RHEA:32467.
